Source: MetaCyc pathway diagram

Processes:
1. sulfoacetaldehyde + phosphate => acetyl phosphate + H+ + sulfite
   catalysed by: Xsc; sulfoacetaldehyde acetyltransferase
2. acetyl phosphate + coenzyme A <=> acetyl-CoA + phosphate
   catalysed by: Pta (needs or is activated by K+, ammonium) (inhibited by Na+); phosphotransacetylase; Pta; phosphate acetyltransferase; Pta [plasma membrane] (needs or is activated by K+ [plasma membrane]) (inhibited by phosphate [plasma membrane], sulfate [plasma membrane], arsenate [plasma membrane], Na+ [plasma membrane]); Pta (needs or is activated by pyruvate, phosphoenolpyruvate) (inhibited by pyruvate, ATP, ADP, NADH, NADPH, phosphoenolpyruvate); Pta (needs or is activated by Mg2+, ammonium chloride) (inhibited by ammonium sulfate); Cre09.g396650.t1.1 [chloroplast]; EutD (needs or is activated by pyruvate); PduL

The pathway described above is: sulfoacetaldehyde degradation I

Identifier: PWY-1281
